Vindesine
KEGG drug group DG00691

[Class]
Antineoplastic
DG01965  Vinca alkaloid antineoplastic
Metabolizing enzyme substrate
DG01633  CYP3A/CYP3A4 substrate

[Members]
D06304  Vindesine (USAN/INN)
D01769  Vindesine sulfate (JAN/USAN)  <JP>

[Comment]
ATC code: L01CA03
